src (ZFIN:ZDB-GENE-030131-3809)
GO-CAM causal activity model. Organism: Danio rerio.

Annotated activities:
- src acts causally upstream of or within regulation of vascular permeability [mutant phenotype: PMID 22674805]
- src acts causally upstream of or within response to yeast [direct assay: PMID 23947337]
- src acts causally upstream of or within posterior lateral line neuromast primordium migration [mutant phenotype: PMID 25810455]